Caption: Rewiring of Host Metabolism during Lytic Viral Infection.Viral replication in E. huxleyi depends on the host metabolic machinery to provide building blocks for viral progeny formation (e.g., sphingolipids, fatty acids, and sterols in the lipid membrane). During the early stage of viral infection, upregulated glycolysis shuffles energy to fatty acid biosynthesis, bypassing the . Concomitantly, overexpression of viral encoded sphingolipid genes induces de novo sphingolipid biosynthesis. During the onset of lytic infection demands for nucleotide biosynthesis are met via upregulation of the pentose phosphate pathway (PPP). These processes result in assembly of progeny viruses and finally lead to host cell death. (Inset: graph of virion based on ). Downregulation of fatty acid, terpenoid, and sterol biosynthesis in addition to induction of host-derived sphingolipid catabolic reactions in the late phase of viral infection may facilitate host resistance responses.
Paper: Rewiring Host Lipid Metabolism by Large Viruses Determines the Fate of Emiliania huxleyi, a Bloom-Forming Alga in the Ocean. Shilo Rosenwasser, et al. Plant Cell. 2014 Jun;26(6):2689-2707. PMC4114960, Figure 7
Pathway figure: Rewiring of Host Metabolism during Lytic Viral Infection.Viral replication in E
